Polycystin-1 multiprotein complex
Homo sapiens, CORUM

The results suggest that polycystin-1 complexes are present in focal adhesions in subconfluent cells and in both focal adhesions and cell–cell adherens complexes in confluent cells.

Synonyms: ACTN1-CDH1-SRC-JUP-VCL-CTNNB1-PXN-BCAR1-PKD1-PTK2-TLN1 complex
Functions: kidney development; morphogenesis of an epithelium; cell adhesion; beta-catenin binding; vinculin binding; epithelial cell differentiation; gamma-catenin binding; cadherin binding; alpha-actinin binding; talin binding; protein tyrosine kinase binding
Disease: PKD1 is involved in autosomal dominant polycystic kidney disease (ADPKD).
Drugs: The clinically approved drugs both, dasatinib and bosutinib, are Src/Abl kinase inhibitor drugs and induce anti-inflammatory macrophages by inhibiting the salt-inducible kinases (PMID: 24692691; 25351958). Dasatinib potently inhibits the proliferation of many Triple-negative breast cancer (TNBC) cell lines. Bosutinib reduced the efficacy of Dasatinib in triple-negative breast cancer cell lines (PMID: 24692691). Lorlatinib, a tyrosine kinase inhibitor and ROS1 inhibitor, impacts focal adhesion signaling (PMID: 37848034).
Cell line: epithelium
Purification: cosedimentation through density gradient
Reference: PMID 11113628

Subunits (11):
- PKD1 (polycystin 1, transient receptor potential channel interacting): Polycystin-1
- PXN (paxillin): Paxillin
- JUP (junction plakoglobin): Junction plakoglobin
- SRC (SRC proto-oncogene, non-receptor tyrosine kinase): Proto-oncogene tyrosine-protein kinase Src
- VCL (vinculin): Vinculin
- CTNNB1 (catenin beta 1): Catenin beta-1
- PTK2 (protein tyrosine kinase 2): Focal adhesion kinase 1
- ACTN1 (actinin alpha 1): Alpha-actinin-1
- CDH1 (cadherin 1): Cadherin-1
- BCAR1 (BCAR1 scaffold protein, Cas family member): Breast cancer anti-estrogen resistance protein 1
- TLN1 (talin 1): Talin-1
